Pathway figure: Metabolic drivers as determinants of HSC cell fate.The ‘ground state’ of adult HSCs is a ROS-low and ATP-low quiescent state, which is enforced by anaerobic glycolysis
Paper: Surviving Change: The Metabolic Journey of Hematopoietic Stem Cells. Latika Kohli, et al. Trends Cell Biol. ;24(8):479-487. PMC4112160, F1

Caption: Metabolic drivers as determinants of HSC cell fate.The ‘ground state’ of adult HSCs is a ROS-low and ATP-low quiescent state, which is enforced by anaerobic glycolysis. Activation of energy generating metabolic pathways such as the TCA cycle and FAO pathway produce high ATP and ROS levels, which drive an ‘active state’ where HSCs are pushed towards commitment and differentiation through asymmetric cell divisions. Blockade of energy generating metabolic programs triggers symmetric cell divisions, which either expand HSCs or their progeny. A shifting balance between these different metabolic programs likely contributes to HSC function in normal, regenerative and disease conditions.
